A KEGG ortholog group

Reactions catalysed:
  ADP-ribose + H2O <=> AMP + D-Ribose 5-phosphate (R01054)
  ATP + D-Ribose 5-phosphate <=> Diphosphate + ADP-ribose (R11553)

Pathways:
  Purine metabolism (map00230)
  Metabolic pathways (map01100)

Functional classification:
  Enzymes > 2. Transferases > 2.7  Transferring phosphorus-containing groups > 2.7.7  Nucleotidyltransferases > 2.7.7.96  ADP-D-ribose pyrophosphorylase
  Enzymes > 3. Hydrolases > 3.6  Acting on acid anhydrides > 3.6.1  In phosphorus-containing anhydrides > 3.6.1.13  ADP-ribose diphosphatase
  Enzymes > 3. Hydrolases > 3.6  Acting on acid anhydrides > 3.6.1  In phosphorus-containing anhydrides > 3.6.1.58  8-oxo-dGDP phosphatase

The ortholog described above: ADP-ribose diphosphatase / 8-oxo-dGDP phosphatase / ADP-D-ribose pyrophosphorylase
KEGG ortholog K13987
Symbol: NUDT5
EC: 3.6.1.13, 3.6.1.58, 2.7.7.96

Genes in model organisms:
  Homo sapiens (human): NUDT5
  Mus musculus (house mouse): Nudt5
  Rattus norvegicus (rat): Nudt5
  Danio rerio (zebrafish): nudt5

Cross-references:
  GO: 0047631 0044715

References:
  Zha M et al. Crystal structures of human NUDT5 reveal insights into the structural basis of the substrate specificity. J Mol Biol 364:1021-33 (2006) doi:10.1016/j.jmb.2006.09.078
  Wright RH et al. ADP-ribose-derived nuclear ATP synthesis by NUDIX5 is required for chromatin remodeling. Science 352:1221-5 (2016) doi:10.1126/science.aad9335
